Organism: Mus musculus

Ligands in cell-cell communication lists:
1. Gal (Galanin peptides): listed by Baccin 2020, Cain 2020, CellChatDB v2, CellTalkDB, ConnectomeDB2025, LIANA mouse consensus, NicheNet v1, OmniPath ligrecextra, Skelly 2018, Yuzwa 2016; GALANIN signalling; secreted signaling; KEGG: mmu04080; inferred from the human pair; stimulation; secreted ligand; curators' verdict: correct; PMID 32368008, 11600206, 24517231, 9480833, 9685625, 9722565, 9832121, 9880084, 10601261, 35594396, 35913979
2. Galp (Galanin-like peptide): listed by Baccin 2020, Cain 2020, CellChatDB v2, CellTalkDB, ConnectomeDB2025, LIANA mouse consensus, NicheNet v1, OmniPath ligrecextra, Skelly 2018; GALANIN signalling; secreted signaling; inferred from the human pair; stimulation; secreted ligand; curators' verdict: not expressed; PMID 23233848, 17604107, 15944009, 9832121, 20880399, 10601261
3. Agt (Angiotensinogen): listed by NicheNet v1; predicted
4. Anxa1 (Annexin A1): listed by NicheNet v1; predicted
5. Apln (Apelin): listed by NicheNet v1; predicted
6. App (Amyloid-beta precursor protein): listed by NicheNet v1; predicted
7. C3 (Complement C3): listed by NicheNet v1; predicted
8. Ccl19 (C-C motif chemokine 19): listed by NicheNet v1; predicted
9. Ccl20 (C-C motif chemokine 20): listed by NicheNet v1; predicted
10. Ccl21a (C-C motif chemokine 21a): listed by NicheNet v1; predicted
11. Ccl25 (C-C motif chemokine 25): listed by NicheNet v1; predicted
12. Ccl28 (C-C motif chemokine 28): listed by NicheNet v1; predicted
13. Ccl5 (C-C motif chemokine 5): listed by NicheNet v1; predicted
14. Cort (Cortistatin): listed by NicheNet v1; predicted
15. Cxcl1 (Growth-regulated alpha protein): listed by NicheNet v1; predicted
16. Cxcl10 (C-X-C motif chemokine 10): listed by NicheNet v1; predicted
17. Cxcl11 (C-X-C motif chemokine 11): listed by NicheNet v1; predicted
18. Cxcl12 (Stromal cell-derived factor 1): listed by NicheNet v1; predicted
19. Cxcl13 (C-X-C motif chemokine 13): listed by NicheNet v1; predicted
20. Cxcl16 (C-X-C motif chemokine 16): listed by NicheNet v1; predicted
21. Cxcl2 (C-X-C motif chemokine 2): listed by NicheNet v1; predicted
22. Cxcl5 (C-X-C motif chemokine 5): listed by NicheNet v1; predicted
23. Cxcl9 (C-X-C motif chemokine 9): listed by NicheNet v1; predicted
24. Gm13306: listed by NicheNet v1; predicted
25. Hc: listed by NicheNet v1; predicted
26. Hebp1 (Heme-binding protein 1): listed by NicheNet v1; predicted
27. Insl5 (Insulin-like peptide INSL5): listed by NicheNet v1; predicted
28. Kng1 (Kininogen-1): listed by NicheNet v1; predicted
29. Nms (Neuromedin-S): listed by NicheNet v1; predicted
30. Nmu (Neuromedin-U): listed by NicheNet v1; predicted
31. Npb (Neuropeptide B): listed by NicheNet v1; predicted
32. Npw: listed by NicheNet v1; predicted
33. Npy (Pro-neuropeptide Y): listed by NicheNet v1; predicted
34. Pdyn (Proenkephalin-B): listed by NicheNet v1; predicted
35. Penk (Proenkephalin-A): listed by NicheNet v1; predicted
36. Pf4 (Platelet factor 4): listed by NicheNet v1; predicted
37. Pmch (Pro-MCH): listed by NicheNet v1; predicted
38. Pnoc (Prepronociceptin): listed by NicheNet v1; predicted
39. Pomc (Pro-opiomelanocortin): listed by NicheNet v1; predicted
40. Ppbp: listed by NicheNet v1; predicted
41. Ppy (Pancreatic polypeptide prohormone): listed by NicheNet v1; predicted
42. Pyy (Peptide YY): listed by NicheNet v1; predicted
43. Rln3 (Relaxin-3): listed by NicheNet v1; predicted
44. Saa1 (Serum amyloid A-1 protein): listed by NicheNet v1; predicted
45. Spx (Spexin): listed by ConnectomeDB2025; PMID 24517231, 30305242
46. Sst (Somatostatin): listed by NicheNet v1; predicted

Receptor: Galr2
Protein name: Galanin receptor type 2